# SFRP4 (secreted frizzled related protein 4)

Organism: Homo sapiens
Source: CollecTRI2
Regulator class: candidate transcription cofactor
Content: signed links from curated resources and from text mining of abstracts (ExTRI2); counts in brackets are statements of an increase or a decrease

Activated targets (21):
- IL6 (interleukin 6): ExTRI2; PMID 36719100
- NOTCH1 (notch receptor 1): ExTRI2; PMID 27542621
- SLC2A4 (solute carrier family 2 member 4): ExTRI2; PMID 33968168
- PPARGC1A (PPARG coactivator 1 alpha): ExTRI2; PMID 33968168
- PRDM16 (PR/SET domain 16): ExTRI2; PMID 33968168
- CASP3 (caspase 3): ExTRI2; PMID 31113729
- GSK3B (glycogen synthase kinase 3 beta): ExTRI2 (2 up, 1 down); PMID 33760186, 37054536, 22363760
- UCP1 (uncoupling protein 1): ExTRI2; PMID 33968168
- SHBG (sex hormone binding globulin): ExTRI2 (2 up, 0 down); PMID 3580464
- SLC34A1 (solute carrier family 34 member 1): ExTRI2; PMID 20472109, 15461703
- LEP (leptin): ExTRI2; PMID 33968168
- AXIN2 (axin 2): ExTRI2; PMID 23326605
- ACTA1 (actin alpha 1, skeletal muscle): ExTRI2; PMID 35347304
- IVL (involucrin): ExTRI2; PMID 18938133
- CEBPA (CCAAT enhancer binding protein alpha): ExTRI2; PMID 33968168
- PTGS1 (prostaglandin-endoperoxide synthase 1): ExTRI2 (2 up, 0 down); PMID 25680918
- HES1 (hes family bHLH transcription factor 1): ExTRI2 (2 up, 0 down); PMID 27542621
- SRPRB (SRP receptor subunit beta): ExTRI2 (2 up, 0 down); PMID 3580464
- BAX (BCL2 associated X, apoptosis regulator): ExTRI2; PMID 31113729
- BMP2 (bone morphogenetic protein 2): ExTRI2; PMID 23032104
- MMP2 (matrix metallopeptidase 2): ExTRI2; PMID 34762897

Repressed targets (23):
- ABCG2 (ATP binding cassette subfamily G member 2 (JR blood group)): ExTRI2; PMID 26030909
- ADIPOQ (adiponectin, C1Q and collagen domain containing): ExTRI2 (1 up, 1 down); PMID 32657640, 33968168
- BCL2 (BCL2 apoptosis regulator): ExTRI2; PMID 31113729
- CCND1 (cyclin D1): ExTRI2 (2 up, 3 down); PMID 23200852, 23326605, 27334754, 24406045, 29277675
- CDH1 (cadherin 1): ExTRI2 (1 up, 2 down); PMID 37054536, 15944336, 25104726
- CDH2 (cadherin 2): ExTRI2 (0 up, 3 down); PMID 37054536, 25104726, 26030909
- CEBPB (CCAAT enhancer binding protein beta): ExTRI2 (1 up, 1 down); PMID 32657640, 33968168
- CTNNB1 (catenin beta 1): ExTRI2 (1 up, 8 down); PMID 23200852, 33760186, 25104726, 33499717, 30586565, 37054536, 22363760, 12952927 and 2 more
- FN1 (fibronectin 1): ExTRI2; PMID 23200852
- FOXO1 (forkhead box O1): ExTRI2; PMID 31336149
- INS (insulin): ExTRI2; PMID 23140642, 25408147
- IRS1 (insulin receptor substrate 1): ExTRI2; PMID 31336149
- MYC (MYC proto-oncogene, bHLH transcription factor): ExTRI2 (0 up, 3 down); PMID 23326605, 37054536, 27334754
- MYH6 (myosin heavy chain 6): ExTRI2; PMID 37449526
- PBX1 (PBX homeobox 1): ExTRI2; PMID 37054536
- ROR2 (ROR family WNT receptor 2): ExTRI2; PMID 31239337
- SFRP2 (secreted frizzled related protein 2): ExTRI2; PMID 30942852
- SNAI1 (snail family transcriptional repressor 1): ExTRI2 (0 up, 3 down); PMID 37054536, 25104726, 26030909
- STAR (steroidogenic acute regulatory protein): ExTRI2; PMID 33905521
- TNFRSF11B (TNF receptor superfamily member 11b): ExTRI2; PMID 31239337
- TNFSF11 (TNF superfamily member 11): ExTRI2; PMID 31239337
- TWIST1 (twist family bHLH transcription factor 1): ExTRI2 (0 up, 2 down); PMID 25104726, 26030909
- VIM (vimentin): ExTRI2; PMID 37054536

Targets with no sign in the literature, given a positive sign by the database's default rules (5):
- FZD1 (frizzled class receptor 1): ExTRI2; PMID 12960062
- CTSK (cathepsin K): ExTRI2; PMID 37931101
- WNT4 (Wnt family member 4): ExTRI2; PMID 12960062
- MTOR (mechanistic target of rapamycin kinase): ExTRI2; PMID 29385093
- FZD4 (frizzled class receptor 4): ExTRI2; PMID 12960062
